Organism: Homo sapiens
Source: DisGeNet, disease

Members (2):
1. KRAS, NRAS

Category: RAS-ASSOCIATED AUTOIMMUNE LEUKOPROLIFERATIVE DISORDER